# CIAO3
Type: protein
Organism: Homo sapiens
Identifier: Q9H6Q4
Protein name: Cytosolic iron-sulfur assembly component 3

Targets:
CIAO3 is a component of CIAO1-CIAO2A-CIAO3 cytosolic iron-sulfur protein assembly complex (complex). PMID 32222833
CIAO3 is a component of CIAO2B cytosolic iron-sulfur protein assembly complex (complex). PMID 23585563